MNXR147591: acyl-CoA:1,2-diacyl-sn-glycerol O-acyltransferase

Reaction: CoA (MNXM727276) + Triglyceride (MNXM732994) = Acyl-CoA (MNXM729261) + 1,2-Diacyl-sn-glycerol (MNXM738571)
Not balanced or not checked.
Compounds:
- CoA (MNXM727276; chebi:57287), C21H32N7O16P3S, charge -4, SMILES CC(C)(COP(=O)([O-])OP(=O)([O-])OC[C@H]1O[C@@H](N2C=NC3=C2N=CN=C3N)[C@H](O)[C@@H]1OP(=O)([O-])[O-])[C@@H](O)C(=O)NCCC(=O)NCCS
- Triglyceride (MNXM732994; seedM:cpd11677), C6H5O6*3, charge 0, SMILES [*]C(=O)OCC(COC([*])=O)OC([*])=O
- Acyl-CoA (MNXM729261; seedM:cpd11611), C22H31N7O17P3S*, charge -4, SMILES [*]C(=O)SCCNC(=O)CCNC(=O)[C@H](O)C(C)(C)COP(=O)([O-])OP(=O)([O-])OC[C@H]1O[C@@H](N2C=NC3=C(N)N=CN=C32)[C@H](O)[C@@H]1OP(=O)([O-])[O-]
- 1,2-Diacyl-sn-glycerol (MNXM738571; seedM:cpd11423), C5H6O5*2, charge 0, SMILES [*]C(=O)OCC(CO)OC([*])=O
EC numbers: 2.3.1.20 (diacylglycerol O-acyltransferase)

The same reaction in each source database:
- ModelSEED rxn06145 (acyl-CoA:1,2-diacyl-sn-glycerol O-acyltransferase; R02251): CoA + Triglyceride = 1,2-Diacyl-sn-glycerol + Acyl-CoA
